Urea/Exchange in an organism that the file does not name
Subsystem of OptFlux repository model iBif452, a genome-scale metabolic model of an organism that the file does not name. It holds 1 reaction.

Boundary reactions, boundary, both ways: Urea_CH4N2O.